SENP1 (Homo sapiens): relations recorded in Comparative Toxicogenomics Database
This database curates links between chemicals and genes. Its gene-to-gene pairs are inferred by rule, often only because both genes are linked to the same chemical, so the cited papers may not show a direct effect.

SENP1 changes the state of PML [PMID 26060329]; SUMO1 [PMID 11896061, 12192048, 14563852, 15487983, 16253240, 16738331 and 2 more]; SUMO2 [PMID 11896061, 12192048, 14563852, 15487983, 16253240, 16608850 and 4 more].
SENP1 controls expression of CDH5 [PMID 31953908]; HIF1A [PMID 31953908]; KDR [PMID 31953908]; KLK3 [PMID 25014244]; PECAM1 [PMID 31953908]; VWF [PMID 31953908].
SENP1 has its expression controlled by HIF1A [PMID 31953908].
SENP1 has its state changed by ABCC1 [PMID 12018890, 23052202, 26598702]; AQP9 [PMID 15336539, 16968895, 19100828, 23563754, 25953102, 26598702]; CSF3 [PMID 22940758, 26598702]; SLC2A1 [PMID 17064664, 26598702].
SENP1 is affected by 2,3,7,8-tetrachlorodibenzodioxine [PMID 21570461, 22298810, 22574217]; Arsenic [PMID 25304211]; Arsenic Trioxide [PMID 26598702]; CH-223191 [PMID 28655636]; FR900359 [PMID 37730182]; N(alpha)-methyl-L-tryptophan [PMID 22595364, 31054353]; N-ethylmaleimide [PMID 26060329]; Vincristine [PMID 23649840]; acrylamide [PMID 32763439]; all-trans-retinoic acid [PMID 33167477]; benzo[a]pyrene [PMID 27901495]; cadmium atom [PMID 35301059]; cadmium dichloride [PMID 25014244]; copper(II) sulfate [PMID 19549813]; coumarin [PMID 35688186]; coumestrol [PMID 19167446]; cyclosporin A [PMID 25562108]; dioxygen [PMID 31953908]; doxorubicin [PMID 29803840]; ethyl methanesulfonate [PMID 23649840]; geldanamycin [PMID 26705709]; hinokiflavone [PMID 28884683]; hydrogen peroxide [PMID 20044591]; levonorgestrel [PMID 19074003]; methyl methanesulfonate [PMID 23649840].
SENP1 is affected by mifepristone [PMID 17584828]; oxaliplatin [PMID 17762391]; ozone [PMID 35430440]; quercetin [PMID 19207037]; testosterone undecanoate [PMID 19074003]; trichostatin A [PMID 24935251]; valproic acid [PMID 28001369].
SENP1 is in a complex with SUMO2.